Organism: Mus musculus

Receptors in cell-cell communication lists:
B1AWS8: listed by OmniPath ligrecextra

Ligand: Angptl6
Protein name: Angiopoietin-related protein 6